MNXR154297: Acyl-CoA: diacylglycerol acyltransferase (14:0/20:5(5Z,8Z,11Z,14Z,17Z)/20:5(5Z,8Z,11Z,14Z,17Z))

Reaction: 1,2-Diacyl-sn-glycerol(14:0/20:5(5Z,8Z,11Z,14Z,17Z)) (MNXM1091508) + (5Z,8Z,11Z,14Z,17Z)-eicosapentaenoyl-CoA (MNXM1105681) = Triacylglycerol (14:0/20:5(5Z,8Z,11Z,14Z,17Z)/20:5(5Z,8Z,11Z,14Z,17Z)) (MNXM1094169) + CoA (MNXM727276)
Not balanced or not checked.
Compounds:
- 1,2-Diacyl-sn-glycerol(14:0/20:5(5Z,8Z,11Z,14Z,17Z)) (MNXM1091508; biggM:12dgr140205n3)
- (5Z,8Z,11Z,14Z,17Z)-eicosapentaenoyl-CoA (MNXM1105681; chebi:73862), C41H60N7O17P3S, charge -4, SMILES CC/C=C\C/C=C\C/C=C\C/C=C\C/C=C\CCCC(=O)SCCNC(=O)CCNC(=O)[C@H](O)C(C)(C)COP(=O)([O-])OP(=O)([O-])OC[C@H]1O[C@@H](N2C=NC3=C2N=CN=C3N)[C@H](O)[C@@H]1OP(=O)([O-])[O-]
- Triacylglycerol (14:0/20:5(5Z,8Z,11Z,14Z,17Z)/20:5(5Z,8Z,11Z,14Z,17Z)) (MNXM1094169; biggM:tag140205n3205n3)
- CoA (MNXM727276; chebi:57287), C21H32N7O16P3S, charge -4, SMILES CC(C)(COP(=O)([O-])OP(=O)([O-])OC[C@H]1O[C@@H](N2C=NC3=C2N=CN=C3N)[C@H](O)[C@@H]1OP(=O)([O-])[O-])[C@@H](O)C(=O)NCCC(=O)NCCS

The same reaction in each source database:
- BiGG ACOADAGAT_MYRS_EPA_EPA_c (Acyl-CoA: diacylglycerol acyltransferase (14:0/20:5(5Z,8Z,11Z,14Z,17Z)/20:5(5Z,8Z,11Z,14Z,17Z))): Coenzyme A + Triacylglycerol (14:0/20:5(5Z,8Z,11Z,14Z,17Z)/20:5(5Z,8Z,11Z,14Z,17Z)) = Timnodonyl coenzyme A + 1,2-Diacyl-sn-glycerol(14:0/20:5(5Z,8Z,11Z,14Z,17Z))
